Arabidopsis thaliana: enzymatic reactions outside pathways, EC 1.18

Source: AraCyc

Reactions:
- 2 reduced  adrenodoxin + NADP+ + H+ <=> 2 oxidized adrenodoxin + NADPH (EC 1.18.1.6; RXN-13685)
   enzyme: adrenodoxin-NADP+ reductase, encoded by AT4G32360.1; evidence: computational
